Curated chemical-gene interactions, Comparative Toxicogenomics Database
Organism: Mus musculus

The compound results in increased activity of protein:
- P2rx3 (PMID 19560503)

Compound: diinosine pentaphosphate (MeSH C109479)
